AOC1 (Homo sapiens): relations recorded in Recon X
Pathway Commons derived these pairs by rule from the database's reactions. Any PMIDs belong to those reactions, and may not test the pair.

AOC1 catalyses a step that follows the step catalysed by ACADM [PMID 2565344, 3035565, 12654921]; ACADS [PMID 2565344, 3035565, 12654921]; AOC2 [PMID 8920635, 9131641, 9653080, 11136547, 14715500, 15035803]; AOC3 [PMID 8920635, 9131641, 9653080, 11136547, 14715500, 15035803]; CPT2 [PMID 1528846, 1988962, 12654921]; HDC [PMID 8144586, 8920635, 9653080, 10344773, 14466899, 15035803 and 1 more]; HNMT [PMID 7943261, 8920635, 9653080, 12072962, 15035803]; MAOA [PMID 8920635, 9131641, 9653080, 11136547, 14715500, 15035803]; MAOB [PMID 8920635, 9131641, 9653080, 11136547, 14715500, 15035803]; ODC1 [PMID 2317811, 9119395]; PAOX [PMID 7040832, 9359869, 10047787, 11454677]; PRDX6 [PMID 8920635, 9164836, 9653080, 15035803]; SLC22A2 [PMID 8920635, 9653080, 10344773, 12883891, 15035803]; SLC22A3 [PMID 8920635, 9653080, 10344773, 12883891, 15035803]; SLC6A2 [PMID 8920635, 9653080, 12719981, 15035803]; SLC6A3 [PMID 8920635, 9653080, 12719981, 15035803].
AOC1 catalyses a step that precedes the step catalysed by ABTB2 [PMID 1657986, 2051998, 3111885, 8920635, 9119395, 9131641 and 9 more]; ACADM [PMID 2565344, 3035565, 12654921]; ACADS [PMID 2565344, 3035565, 12654921]; ACADVL [PMID 9510849, 12654921, 20195903, 20490924]; ADH1A [PMID 4436331, 8460164, 9131641, 9806434, 11128434, 11136547 and 3 more]; ADH1B [PMID 4436331, 8460164, 9131641, 9806434, 11128434, 11136547 and 3 more]; ADH1C [PMID 4436331, 8460164, 9131641, 9806434, 11128434, 11136547 and 3 more]; ADH4 [PMID 4436331, 8460164, 9131641, 9806434, 11128434, 11136547 and 3 more]; ADH5 [PMID 4436331, 8460164, 9131641, 9806434, 11128434, 11136547 and 3 more]; ADH6 [PMID 4436331, 8460164, 9131641, 9806434, 11128434, 11136547 and 3 more]; ADH7 [PMID 4436331, 8460164, 9131641, 9806434, 11128434, 11136547 and 3 more]; ADHFE1 [PMID 9131641, 9806434, 11128434, 11136547, 11762128, 12592711 and 1 more]; AKR1A1 [PMID 2051998, 3111885, 8920635, 9119395, 9131641, 9653080 and 9 more]; AKR1B1 [PMID 2051998, 3111885, 8920635, 9119395, 9131641, 9653080 and 9 more]; ALDH1A1 [PMID 2071588, 8920635, 9653080, 9884322, 9924972, 10344773 and 4 more]; ALDH1A2 [PMID 2071588, 8920635, 9653080, 9884322, 9924972, 10344773 and 4 more]; ALDH1A3 [PMID 2071588, 8920635, 9653080, 10344773, 11306106, 12072962 and 1 more]; ALDH3A1 [PMID 2071588, 8920635, 9653080, 10344773, 11306106, 12072962 and 1 more]; ALDH3A2 [PMID 2071588, 8920635, 9653080, 9884322, 9924972, 10344773 and 4 more]; ALDH3B1 [PMID 2071588, 8920635, 9653080, 10344773, 11306106, 12072962 and 1 more]; ALDH3B2 [PMID 2071588, 8920635, 9653080, 10344773, 11306106, 12072962 and 1 more]; ALDH7A1 [PMID 2071588, 8920635, 9653080, 9884322, 9924972, 10344773 and 4 more]; ALDH9A1 [PMID 2071588, 8786138, 8920635, 9119395, 9653080, 9884322 and 6 more]; CAT [PMID 1657986, 2051998, 3111885, 7040832, 8144586, 8769411 and 19 more]; CTPS1 [PMID 2051998, 3111885, 8920635, 9119395, 9131641, 9653080 and 7 more].
AOC1 catalyses a step that precedes the step catalysed by DCTD [PMID 2051998, 3111885, 7642519, 7685356, 8920635, 9119395 and 9 more]; DHFR [PMID 2051998, 3111885, 8920635, 9119395, 9131641, 9653080 and 9 more]; ENTPD1 [PMID 8920635, 9653080, 10389141, 15035803, 15230339]; ENTPD3 [PMID 8920635, 9653080, 10389141, 15035803, 15230339]; ENTPD8 [PMID 8920635, 9653080, 10389141, 15035803, 15230339]; EPX [PMID 2051998, 3111885, 8144586, 8920635, 9119395, 9131641 and 9 more]; GLUL [PMID 2051998, 3111885, 8144586, 8551033, 8920635, 9119395 and 10 more]; GPX2 [PMID 2051998, 3111885, 8144586, 8428933, 8920635, 9119395 and 12 more]; GPX3 [PMID 3619451, 3668526, 3693360, 7040832, 8144586, 9639555 and 4 more]; GPX4 [PMID 2051998, 3111885, 8920635, 9119395, 9131641, 9653080 and 10 more]; GPX6 [PMID 3619451, 3693360, 7040832, 8144586, 9639555, 10047787 and 3 more]; HADHB [PMID 12654921, 20195903, 20490924]; HIBCH [PMID 2051998, 3111885, 3888072, 8920635, 9119395, 9131641 and 8 more]; HMGCS1 [PMID 1643670, 2051998, 3111885, 8343533, 8920635, 9119395 and 12 more]; HMGCS2 [PMID 1643670, 2051998, 3111885, 8343533, 8920635, 9119395 and 12 more]; LGSN [PMID 2051998, 3111885, 8920635, 9119395, 9131641, 9653080 and 7 more]; LPO [PMID 265188, 348097, 352945, 396883, 3349029, 7040832 and 25 more]; MAOB [PMID 8144586, 8920635, 9653080, 10344773, 12072962, 15035803 and 1 more]; PNPO [PMID 2051998, 3111885, 6380540, 8920635, 9119395, 9131641 and 9 more]; PRDX6 [PMID 2051998, 3111885, 8920635, 9119395, 9131641, 9164836 and 12 more]; PTGR3 [PMID 9131641, 9806434, 11128434, 11136547, 11762128, 12592711 and 1 more]; RHBG [PMID 1417776, 2051998, 3111885, 7040832, 8595899, 8920635 and 16 more]; RPIA [PMID 6403048, 7040832, 10047787, 12072962, 15795708, 17006978]; SLC12A1 [PMID 2051998, 3111885, 7040832, 7629105, 8640224, 8920635 and 14 more]; SLC12A4 [PMID 2051998, 3111885, 7040832, 8663127, 8920635, 9119395 and 15 more].
AOC1 catalyses a step that precedes the step catalysed by SLC12A6 [PMID 2051998, 3111885, 7040832, 8663127, 8920635, 9119395 and 15 more]; SLC12A7 [PMID 2051998, 3111885, 7040832, 8663127, 8920635, 9119395 and 15 more]; SLC24A2 [PMID 2051998, 3111885, 7040832, 8920635, 9119395, 9131641 and 15 more]; SLC9A1 [PMID 2051998, 2536298, 2581505, 3111885, 7040832, 7631746 and 16 more]; SLC9A2 [PMID 2051998, 2536298, 2581505, 3111885, 7040832, 7631746 and 16 more]; SLC9A3 [PMID 2051998, 2536298, 2581505, 3111885, 7040832, 7631746 and 16 more]; XDH [PMID 8920635, 9653080, 10389141, 15035803, 17379813, 18621017].
AOC1 controls consumption of (E)-hexadec-2-enoyl-CoA(4-) [PMID 12654921]; 1,4-butanediammonium [PMID 9119395]; 2-phenylethanaminium [PMID 8920635, 9653080, 10389141, 15035803]; N(tele)-methylhistaminium [PMID 8920635, 9653080, 12072962, 15035803]; N-methylputrescinium(2+) [PMID 2051998, 3111885]; dopaminium(1+) [PMID 8920635, 9653080, 15035803]; histaminium [PMID 8144586, 8920635, 9653080, 10344773, 15035803, 19764817]; methylammonium [PMID 9131641, 11136547, 14715500]; palmitoyl-CoA(4-) [PMID 12654921]; spermidine(3+) [PMID 7040832, 10047787]; spermine monoaldehyde(+3) [PMID 7040832, 10047787]; spermine(4+) [PMID 7040832, 10047787]; trimethylenediaminium [PMID 8920635, 9653080, 15035803]; tryptaminium [PMID 8920635, 9653080, 9924972, 15035803].
AOC1 controls production of (E)-hexadec-2-enoyl-CoA(4-) [PMID 12654921]; 1-methylimidazole-4-acetaldehyde [PMID 8920635, 9653080, 12072962, 15035803]; 1-methylpyrrolinium [PMID 2051998, 3111885]; 3,4-dihydroxyphenylacetaldehyde [PMID 8920635, 9653080, 15035803]; 3-aminopropanal [PMID 8920635, 9653080, 15035803]; 4-ammoniobutanal [PMID 9119395]; ammonium [PMID 2051998, 3111885, 7040832, 8144586, 8920635, 9119395 and 10 more]; formaldehyde [PMID 9131641, 11136547, 14715500]; hydrogen peroxide [PMID 2051998, 3111885, 7040832, 8144586, 8920635, 9119395 and 11 more]; imidazole-4-acetaldehyde [PMID 8144586, 8920635, 9653080, 10344773, 15035803, 19764817]; indol-3-ylacetaldehyde [PMID 8920635, 9653080, 9924972, 15035803]; palmitoyl-CoA(4-) [PMID 12654921]; phenylacetaldehyde [PMID 8920635, 9653080, 10389141, 15035803]; spermine monoaldehyde(+3) [PMID 7040832, 10047787].